Rps5 (ribosomal protein S5)
Mus musculus, PhosphoSitePlus regulatory sites

Protein type: RNA-binding; Ribosomal; Translation
UniProt: P97461

Modified sites with a known effect (2):
- S24 phosphorylation: IKLFGKWsTDDVQIN | function: intracellular localization | PMID 19631221
- T133 phosphorylation: TRIGRAGtVRRQAVD | domain Ribosomal_S7 | function: intracellular localization; phosphorylation | note: triggers phosphorylation of S23 | PMID 19631221
